Candidate Homo sapiens genes, from OCR of the figure and alias matching: TNF, RBM10, CDH2, CDH1, CCND1

Caption: Summary schematic of the present study. Lycorine increases the expression of RBM10. Moreover, RBM10 may increase the expression level of TNF-α, which thereby promotes cell apoptosis, and reduce the activation level of Akt signaling pathway, which thereby inhibits the occurrence and development of cervical cancer. +, promoting expression; -, inhibiting expression. RBM10, RNA binding motif 10; p, phosphate.
Paper: Lycorine upregulates the expression of RMB10, promotes apoptosis and inhibits the proliferation and migration of cervical cancer cells. Zizhan Li, et al. Int J Mol Med. 2022 Dec;50(6):145. PMC9662161, F5
Pathway figure: Lycorine upregulates the expression of RMB10, promotes apoptosis and inhibits the proliferation and migration of cervical cancer cells
